Organism: Homo sapiens

Receptors in cell-cell communication lists:
1. KISS1R (KiSS-1 receptor): listed by Baccin 2019 (via LIANA), CellChatDB (via LIANA), CellChatDB v2, CellPhoneDB (via LIANA), CellPhoneDB v5, CellTalkDB, Cellinker (via LIANA), ConnectomeDB2025, Guide to Pharmacology (via LIANA), HPMR (via LIANA), ICELLNET v2, LIANA consensus, LRdb, NicheNet v1, NicheNet v2, OmniPath ligrecextra, Pavlicev 2017, Ramilowski 2015, connectomeDB2020, iTALK; [this ligand] signalling; secreted signaling; KEGG: hsa04080; ligand-receptor; secreted ligand; literature supported; stimulation; PMID 12944565, 11385580, 15665093, 11457843, 12879005, 24900254
2. MMP24 (Matrix metalloproteinase-24): listed by Baccin 2019 (via LIANA), CellTalkDB, LIANA consensus, LRdb, OmniPath ligrecextra, Ramilowski 2015, connectomeDB2020, iTALK; secreted ligand; literature supported; PMID 12879005
3. NPFFR1 (Neuropeptide FF receptor 1): listed by ConnectomeDB2025, NicheNet v1; inferred from the human pair; predicted; PMID 24900254
4. NPFFR2 (Neuropeptide FF receptor 2): listed by ConnectomeDB2025, NicheNet v1; inferred from the human pair; predicted; PMID 24900254
5. AGTR1 (Type-1 angiotensin II receptor): listed by NicheNet v1; predicted
6. AVPR1A (Vasopressin V1a receptor): listed by NicheNet v1; predicted
7. AVPR1B (Vasopressin V1b receptor): listed by NicheNet v1; predicted
8. BDKRB1 (B1 bradykinin receptor): listed by NicheNet v1; predicted
9. BDKRB2 (B2 bradykinin receptor): listed by NicheNet v1; predicted
10. CCKAR (Cholecystokinin receptor type A): listed by NicheNet v1; predicted
11. CCKBR (Gastrin/cholecystokinin type B receptor): listed by NicheNet v1; predicted
12. EDNRA (Endothelin-1 receptor): listed by NicheNet v1; predicted
13. EDNRB (Endothelin receptor type B): listed by NicheNet v1; predicted
14. F2R (Proteinase-activated receptor 1): listed by NicheNet v1; predicted
15. F2RL1 (Proteinase-activated receptor 2): listed by NicheNet v1; predicted
16. F2RL2 (Proteinase-activated receptor 3): listed by NicheNet v1; predicted
17. F2RL3 (Proteinase-activated receptor 4): listed by NicheNet v1; predicted
18. FPR2 (N-formyl peptide receptor 2): listed by NicheNet v1; predicted
19. GCGR (Glucagon receptor): listed by NicheNet v1; predicted
20. GHSR (Growth hormone secretagogue receptor type 1): listed by NicheNet v1; predicted
21. GNRHR (Gonadotropin-releasing hormone receptor): listed by NicheNet v1; predicted
22. GRPR (Gastrin-releasing peptide receptor): listed by NicheNet v1; predicted
23. HCRTR1 (Orexin/Hypocretin receptor type 1): listed by NicheNet v1; predicted
24. HCRTR2 (Orexin receptor type 2): listed by NicheNet v1; predicted
25. HRH1 (Histamine H1 receptor): listed by NicheNet v1; predicted
26. HTR2A (5-hydroxytryptamine receptor 2A): listed by NicheNet v1; predicted
27. HTR2B (5-hydroxytryptamine receptor 2B): listed by NicheNet v1; predicted
28. HTR2C (5-hydroxytryptamine receptor 2C): listed by NicheNet v1; predicted
29. LPAR1 (Lysophosphatidic acid receptor 1): listed by NicheNet v1; predicted
30. LPAR2 (Lysophosphatidic acid receptor 2): listed by NicheNet v1; predicted
31. LPAR4 (Lysophosphatidic acid receptor 4): listed by NicheNet v1; predicted
32. MCHR1 (Melanin-concentrating hormone receptor 1): listed by NicheNet v1; predicted
33. NMBR (Neuromedin-B receptor): listed by NicheNet v1; predicted
34. NMUR1 (Neuromedin-U receptor 1): listed by NicheNet v1; predicted
35. NMUR2 (Neuromedin-U receptor 2): listed by NicheNet v1; predicted
36. NPSR1 (Neuropeptide S receptor): listed by NicheNet v1; predicted
37. NTSR1 (Neurotensin receptor type 1): listed by NicheNet v1; predicted
38. NTSR2 (Neurotensin receptor type 2): listed by NicheNet v1; predicted
39. OXTR (Oxytocin receptor): listed by NicheNet v1; predicted
40. PROKR1 (Prokineticin receptor 1): listed by NicheNet v1; predicted
41. PROKR2 (Prokineticin receptor 2): listed by NicheNet v1; predicted
42. QRFPR (Pyroglutamylated RF-amide peptide receptor): listed by NicheNet v1; predicted
43. TACR1 (Substance-P receptor): listed by NicheNet v1; predicted
44. TACR2 (Substance-K receptor): listed by NicheNet v1; predicted
45. TACR3 (Neuromedin-K receptor): listed by NicheNet v1; predicted
46. TRHR (Thyrotropin-releasing hormone receptor): listed by NicheNet v1; predicted
47. UTS2R (Urotensin-2 receptor): listed by NicheNet v1; predicted
48. XCR1 (Chemokine XC receptor 1): listed by NicheNet v1; predicted

Ligand: KISS1
Protein name: Metastasis-suppressor KiSS-1